# Aztreonam
KEGG compound C06840
Also called: Monobactam

## Properties
* Formula: C13H17N5O8S2
* Exact mass: 435.0519
* Mol weight: 435.44

## Classification
* Compounds with biological roles > Antibiotics > beta-Lactams > Monobactams

## Comment
* Same as: D00240

## Cross-references
* CAS: 78110-38-0
* PubChem: 9058
* ChEBI: 161680
* NIKKAJI: J20.598B
